A lipid-related gene of Arabidopsis thaliana (LIPID MAPS Proteome Database).

Summary: A member of ARF GTPase family. A thaliana has 21 members of this family, known to be essential for vesicle coating and uncoating and functions in GTP-binding. The gene is shown to play a role in cell division, cell expansion and cellulose production using antisense construct.
Similarity: Belongs to the small GTPase superfamily. Arf family.
GO function: GTP binding (ISS); phospholipase activator activity (TAS)
GO process: positive regulation of catalytic activity (TAS); small GTPase mediated signal transduction (IEA)
GO component: Golgi apparatus (IDA); plasmodesma (IDA); vacuole (IDA)
Domains: P-loop containing nucleoside triphosphate hydrolase; Small GTP-binding protein domain; Small GTPase superfamily, ARF type; Small GTPase superfamily, ARF/SAR type

The entry described above is ARFA1E, ADP-ribosylation factor A1E (Arabidopsis thaliana).